Bacillus subtilis 168: enzymatic reactions outside pathways, EC 3.4

Source: BsubCyc

Reactions:
- an N-terminal L-glutamyl-[protein] + H2O => L-glutamate + a protein + H+ (EC 3.4.11.7; 3.4.11.7-RXN)
   enzyme: glutamyl aminopeptidase, encoded by ytoP (BSU29860)
- a lipid II + H2O => an Und-PP-[β-D-GlcNAc-(1→4)]-N-acetylmuramyl-(tetrapeptide) + D-alanine (EC 3.4.16.4; 3.4.16.4-RXN)
   enzyme: D-alanyl-D-alanine carboxypeptidase, encoded by dacC (BSU18350)
   enzyme: D-alanyl-D-alanine carboxypeptidase (penicilin binding protein), encoded by dacF (BSU23480)
   enzyme: D-alanyl-D-alanine carboxypeptidase (penicillin-binding protein 5), encoded by dacA (BSU00100)
   enzyme: D-alanyl-D-alanine carboxypeptidase lipoprotein, encoded by yodJ (BSU19620)
   enzyme: D-alanyl-D-alanine carboxypeptidase (penicillin-binding protein 5*), encoded by dacB (BSU23190)
- H2O + a protein => a peptide + a peptide (EC 3.4.21.62; 3.4.21.62-RXN)
   enzyme: serine alkaline protease (subtilisin E), encoded by aprE (BSU10300)
- a prolipoprotein + H2O => a lipoprotein + a cleaved lipoprotein signal peptide (EC 3.4.23.36; 3.4.23.36-RXN)
   enzyme: signal peptidase II, encoded by lspA (BSU15450)
- a peptide with an N-terminal L-proline + H2O => a peptide + L-proline (EC 3.4.11.5; 3.4.11.5-RXN)
   enzyme: putative proline iminopeptidase, encoded by ybaC (BSU01140)
- H2O + a dipeptide => 2 proteinogenic amino acid (EC 3.4.13.19; 3.4.13.19-RXN)
   enzyme: putative dipeptidase, encoded by ytjP (BSU29980)
- H2O + a protein => a peptide + a peptide (EC 3.4.21.53; 3.4.21.53-RXN)
   enzyme: class III heat-shock ATP-dependent LonA protease, encoded by lonA (BSU28200)
- H2O + a protein => a peptide + a peptide (EC 3.4.21.92; 3.4.21.92-RXN)
   enzyme: ATP-dependent Clp protease proteolytic subunit, encoded by clpP (BSU34540)
- peptidoglycan DAP-DAP crosslink + H2O => peptidoglycan tetrapeptide, glycan chain 2 + peptidoglycan tripeptide, glycan chain 1 (EC 3.4; RXN0-5407)
   enzyme: murein L,D:-endopeptidase, encoded by cwlK (BSU02810)
- a tripeptide + H2O => a dipeptide + a proteinogenic amino acid (EC 3.4.11.4; 3.4.11.4-RXN)
   enzyme: peptidase T (tripeptidase), encoded by pepT (BSU38920)
- L-Ala-γ-D-Glu-meso-DAP-D-Ala + H2O => L-alanyl-γ-D-glutamyl-meso-diaminopimelate + D-alanine (EC 3.4.17.13; RXN0-5227)
   enzyme: putative L,D-carboxypeptidase, encoded by ykfA (BSU12970)
- a peptide + H2O => a proteinogenic amino acid + a peptide (EC 3.4.11.9; 3.4.11.9-RXN)
   enzyme: Xaa-Pro aminopeptidase, encoded by papB (BSU13860), papA (BSU24460)
- a protein + H2O => a peptide + a proteinogenic amino acid (EC 3.4.11; RXN0-5052)
   enzyme: aminopeptidase, encoded by ampS (BSU14450)
- N-acetyl-D-glucosaminyl-N-acetylmuramoyl-L-alanyl-D-glutamyl-6-carboxy-L-lysyl-D-alanine + H2O => N-acetyl-D-glucosaminyl-N-acetylmuramoyl-L-alanyl-D-glutamyl-6-carboxy-L-lysine + D-alanine (EC 3.4.17.13; 3.4.17.13-RXN)
   enzyme: putative L,D-carboxypeptidase, encoded by ykfA (BSU12970)
- a peptide with a leader sequence + H2O => a peptide + a leader sequence (EC 3.4.21.89; 3.4.21.89-RXN)
   enzyme: signal peptide peptidase, encoded by sppA (BSU29530)
   enzyme: type I signal peptidase, encoded by sipU (BSU04010), sipS (BSU23310), sipT (BSU14410), sipV (BSU10490), sipW (BSU24630)
- a peptide with an N-terminal L-methionine + H2O => L-methionine + a peptide (EC 3.4.11.18; 3.4.11.18-RXN)
   enzyme: methionine aminopeptidase, encoded by mapA (BSU01380)
   enzyme: methionine aminopeptidase B, encoded by mapB (BSU07690)
- H2O + type-1 transmembrane proteins => cleaved type-1 transmembrane proteins (EC 3.4.21.105; 3.4.21.105-RXN)
   enzyme: membrane endopeptidase, encoded by glpG (BSU24870)
- H2O + a protein => a peptide + a peptide (EC 3.4.21.107; 3.4.21.107-RXN)
   enzyme: membrane bound serine protease Do, quality control protease (heat-shock protein), encoded by htrA (BSU12900)
- a peptide + H2O => a proteinogenic amino acid + a peptide (EC 3.4.11.1; 3.4.11.1-RXN)
   enzyme: leucyl aminopeptidase, encoded by pepA (BSU32050)
- a protein + ATP + H2O => 2 peptide + ADP + phosphate (EC 3.4.25.2; RXN-11136)
   enzyme: two-component ATP-dependent protease (N-terminal serine protease), encoded by clpQ (BSU16150) + clpY (BSU16160)
- H2O + a peptide => a peptide + an α amino acid (EC 3.4.11.24; 3.4.11.24-RXN)
   enzyme: double-zinc aminopeptidase, encoded by ywaD (BSU38470)
- a peptide with N-terminal 5-oxo-L-proline + H2O => a peptide + 5-oxoproline (EC 3.4.19.3; PYROGLUTAMYL-PEPTIDASE-I-RXN)
   enzyme: pyrrolidone-carboxylate peptidase, encoded by pcp (BSU02650)
- an N-acylated peptide + H2O => a peptide + an N-acylated amino acid + 2 H+ (EC 3.4.19.1; ACYLAMINOACYL-PEPTIDASE-RXN)
   enzyme: putative acylaminoacyl-peptidase, encoded by yuxL (BSU32230)
